MNXR136735: cytochrome P450, CYP711 clan  [SP:A8ITR3_CHLRE]

Reaction: irinotecan = NPC
Not balanced or not checked.

The same reaction in each source database:
- ModelSEED rxn11785 (cytochrome P450, CYP711 clan  [SP:A8ITR3_CHLRE]; R_R08257_c; cytochrome P450, CYP711 clan [SP:A8ITR3_CHLRE]): Irinotecan = NPC
